# acetyltransferase/esterase
KEGG ortholog K21193
Symbol: mdpB3

## Pathways
  Biosynthesis of enediyne antibiotics (map01059)

## Functional classification
  KEGG Orthology (KO) > Brite Hierarchies > Protein families: metabolism > Polyketide biosynthesis proteins
  Polyketide biosynthesis proteins > Polyketide tailoring proteins > Others

## Cross-references
  COG: COG0596

## References
  Van Lanen SG et al. Characterization of the maduropeptin biosynthetic gene cluster from Actinomadura madurae ATCC 39144 supporting a unifying paradigm for enediyne biosynthesis. J Am Chem Soc 129:13082-94 (2007) PMID:17918933
